MNXR135764: Copper transport out via proton antiport

Reaction: PMF [side 1] + Cu(2+) [side 2] = PMF [side 2] + Cu(2+) [side 1]
Mass and charge balanced. Transport between compartments.
Compounds:
- PMF (MNXM01; mnx:PMF), H, charge 1, SMILES [H+]
- Cu(2+) (MNXM731166; chebi:29036), Cu, charge 2, SMILES [Cu+2]

The same reaction in each source database:
- BiGG FF_11 (Copper transport out via proton antiport): H+ [cytosol] + Copper [extracellular] = Copper [cytosol] + H+ [extracellular]
- ModelSEED rxn08275 (copper transport out via proton antiport; CUt3): Cu2+ [inside] + H+ [outside] = Cu2+ [outside] + H+ [inside]
- ModelSEED rxn29258 (TRANS-RXNBWI-115525.ce.maizeexp.CU+2_CU+2; copper transport out via proton antiport): Cu2+ [outside] + H+ [inside] = Cu2+ [inside] + H+ [outside]
- VMH CU2t3r: h [cytosol] + Cu2+ [extracellular] => h [extracellular] + Cu2+ [cytosol]
- VMH CU2t3rpp: h [cytosol] + Cu2+ [periplasm] => h [periplasm] + Cu2+ [cytosol]
